Neuronal model for olfactory associative learning in Drosophila, involving the cAMP signal transduction pathway
Defective Learning in Mutants of the Drosophila Gene for a Regulatory Subunit of cAMP-Dependent Protein Kinase. Stephen F. Goodwin, et al. J Neurosci. 1997 Nov 15;17(22):8817-8827. PMC6573087, Fig. 5

A neuronal model for olfactory associative learning in Drosophila, involving the cAMP signal transduction pathway. Sensory input from olfactory cues produces neural activity in mushroom body neurons (MBNs), producing an increase in intracellular calcium. Sensory input from footshock also activates MBNs via a modulatory neuron, which releases dopamine (DA) or serotonin (5HT) synthesized by the Dopa decarboxylase(Ddc) gene. This monoamine neurotransmitter binds to its postsynaptic receptor (R?) on the MBNsand activates a rutabaga (rut)-encoded adenylyl cyclase (AC) via a stimulatory subunit of G-protein (Gs), which itself is encoded by theDrosophila Gsα (dGsα) gene. Coincident activation of AC by calcium and G-protein leads to a synergistic increase in intracellular cAMP, which is hydrolyzed by dunce (dnc)-encoded phosphodiesterase (PDE). Increased cAMP levels may be involved in several intracellular effects (?), but nevertheless cAMP binds to an RI regulatory subunit of PKA (RI), encoded by the Drosophila PKA-RI (dPKA-RI) gene. cAMP binding causes RI dimers to disassociate from dimers of the PKA catalytic subunit (PKA), encoded by DC0. FreePKA then is able to phosphorylate many cytoplasmic targets (?), one of which is a potassium channel (K+ channel) composed of Shaker subunits. Free PKAalso is translocated to the nuclei of MBNs, where it phosphorylates the CREB transcription factor (CREB) encoded by dCREB2. Phosphorylated CREBthen initiates a cascade of gene expression that produces gene products (?) involved with long-term functional and structural changes at MBN synapses. The neuronal effect of these biochemical changes is to increase transmitter efficacy between MBNs and their follower neurons, which mediate the motor output responsible for conditioned odor avoidance responses. This model assumes MBNs to be sights of associative learning because chemical ablation of MBNs or molecular disruption of G-protein function in MBNs completely abolishes olfactory associative learning. Protein components of the signal transduction pathway are labeled only after disruptions of identified genes are shown to produce defects in olfactory associative learning that cannot be attributed to nonspecific effects on the sensory or motor responses required to perform this task. Other neural substrates or signal transduction pathways will be added to this working model as they are revealed in future studies (see text for more details).

Candidate Drosophila melanogaster genes, from OCR of the figure and alias matching: da, Ddc, gs, ac, rut
